Automatic matches of the figure's words to Homo sapiens gene names (unchecked): GDF7, BMP2, BMP10, GDF2, BMP4, BMP3, BMP1, BMP15, BMP7, BMP8B, GDF1, BMP5, GDF3, RUNX2, GDF6, GDF5, BMP6, BMP8A, BMPR2

Caption: BMP signaling – Activation of BMPR-I and II by BMP initiates a transduction pathway mediated by Smad proteins. Stimulation of transcriptional co-activators and co-repressors within the nucleus facilitate regulated transcription of target genes. BMP: Bone morphogenetic protein, BMPR: BMP receptor
Paper: Biomimetic approaches to complex craniofacial defects. Chad M. Teven, et al. Ann Maxillofac Surg. 2015 Jan-Jun;5(1):4-13. PMC4555947, Figure 2
Pathway figure: BMP signaling – Activation of BMPR-I and II by BMP initiates a transduction pathway mediated by Smad proteins
